bryostatin 1
Homo sapiens, Comparative Toxicogenomics Database, MeSH C046785

Bryostatin 1 results in increased expression of protein:
- CD22, ITGAX (PMID 10741703)
- F3 (PMID 25569083)

Bryostatin 1 results in decreased expression of protein:
- PRKCA, PRKCB, PRKCG (PMID 8892972)

Bryostatin 1 results in increased expression of mRNA:
- BIRC3 (PMID 14527959)
- IL12B (PMID 15614042)

Bryostatin 1 analog results in decreased expression of mRNA:
- IL10, IL12B (PMID 15614042)

Bryostatin 1 results in decreased expression of mRNA:
- IL10 (PMID 15614042)

Bryostatin 1 results in decreased expression of protein alternative form:
- PRKCB (PMID 8892972)

Interactions in context:
- bryostatin 1 inhibits the reaction [Paclitaxel results in increased activity of CDK1 protein] (PMID 10516758)
- [bryostatin 1 co-treated with mezerein] results in decreased expression of PRKCA protein (PMID 8892972)
- [bryostatin 1 co-treated with mezerein] results in decreased expression of PRKCB protein (PMID 8892972)
- [bryostatin 1 co-treated with mezerein] results in decreased expression of PRKCB protein alternative form (PMID 8892972)
- [bryostatin 1 co-treated with mezerein] results in decreased expression of PRKCG protein (PMID 8892972)

Effects on cell and tissue processes:
- 2-(2-amino-3-methoxyphenyl)-4H-1-benzopyran-4-one inhibits the reaction [bryostatin 1 promotes the reaction [Arsenic Trioxide results in increased apoptotic process]], in U937 Cells (PMID 14610070)
- bisindolylmaleimide I inhibits the reaction [bryostatin 1 promotes the reaction [Arsenic Trioxide results in increased apoptotic process]], in U937 Cells (PMID 14610070)
- [bryostatin 1 co-treated with mezerein] promotes the reaction [Cytarabine results in increased apoptotic process], in HL-60 Cells (PMID 8892972)
- bryostatin 1 inhibits the reaction [Arsenic Trioxide results in increased apoptotic process], in U937 Cells (PMID 14610070)
- bryostatin 1 inhibits the reaction [Tetradecanoylphorbol Acetate results in increased apoptotic process], in U937 Cells (PMID 11139146)
- bryostatin 1 promotes the reaction [Arsenic Trioxide results in increased apoptotic process], in U937 Cells (PMID 14610070)
- bryostatin 1 promotes the reaction [Cytarabine results in increased apoptotic process], in HL-60 Cells (PMID 8892972)
- bryostatin 1 promotes the reaction [Cytarabine results in increased apoptotic process], in U937 Cells (PMID 8892972)
- Calcimycin inhibits the reaction [bryostatin 1 promotes the reaction [Cytarabine results in increased apoptotic process]], in HL-60 Cells (PMID 8892972)
- U 0126 inhibits the reaction [bryostatin 1 promotes the reaction [Arsenic Trioxide results in increased apoptotic process]], in U937 Cells (PMID 14610070)
- [bryostatin 1 co-treated with Calcimycin] results in increased cell differentiation, in HL-60 Cells (PMID 8892972)
- bryostatin 1 inhibits the reaction [mezerein results in increased cell differentiation], in HL-60 Cells (PMID 8892972)
- bryostatin 1 results in increased cell differentiation, in U937 Cells (PMID 8892972)
- bryostatin 1 results in increased cell differentiation, in Bone and Bones, Myeloid Cells, Cell Line, Tumor (PMID 10025902)
- Calcitriol promotes the reaction [bryostatin 1 results in increased cell differentiation], in Bone and Bones, Myeloid Cells, Cell Line, Tumor (PMID 10025902)
- bryostatin 1 results in decreased cell population proliferation, in Bone and Bones, Myeloid Cells, Cell Line, Tumor (PMID 10025902)
- [bryostatin 1 co-treated with romidepsin] results in increased release from viral latency, in T-Lymphocytes (PMID 27428432)
- bryostatin 1 promotes the reaction [10-((3-hydroxy-4-methoxybenzylidene))-9(10H)-anthracenone results in increased release from viral latency], in Cell Line, Transformed (PMID 26225566)
- bryostatin 1 promotes the reaction [GSK1210151A results in increased release from viral latency], in Cell Line, Transformed (PMID 26225566)
- bryostatin 1 promotes the reaction [ingenol analog results in increased release from viral latency], in Cell Line, Transformed (PMID 26225566)
- bryostatin 1 promotes the reaction [(+)-JQ1 compound results in increased release from viral latency], in Cell Line, Transformed (PMID 26225566)
- bryostatin 1 promotes the reaction [molibresib results in increased release from viral latency], in Cell Line, Transformed (PMID 26225566)
- bryostatin 1 results in increased release from viral latency, in T-Lymphocytes, Cells, Cultured (PMID 24658076)
- bryostatin 1 results in increased release from viral latency, in Blood (PMID 25822022)
- bryostatin 1 results in increased release from viral latency, in Cell Line, Transformed (PMID 26225566)
- (+)-JQ1 compound promotes the reaction [bryostatin 1 results in increased release from viral latency], in Blood (PMID 25822022)
- Panobinostat promotes the reaction [bryostatin 1 results in increased release from viral latency], in Blood (PMID 25822022)
- romidepsin promotes the reaction [bryostatin 1 results in increased release from viral latency], in Blood (PMID 25822022)
- Vorinostat promotes the reaction [bryostatin 1 results in increased release from viral latency], in Blood (PMID 25822022)
- [bryostatin 1 co-treated with romidepsin] affects T cell activation involved in immune response, in T-Lymphocytes (PMID 27428432)
